Phillips2013 - physiologically based modeling explaining Mammalian rest/activity patterns (BioModels BIOMD0000001072)

Organism: Mammalia
Publication: PMID 24039566
Annotated as: GO:0042745

Compartments: Default (size 1)

Species
- V_v(mean_cell_body_potential_VLPO): symbol V_v; initial 3.82008
- V_m(mean_cell_body_potential_MA): symbol V_m; initial -17.5981
- H(sleep_homeostatic_drive): symbol H; initial 5.57377; GO:0160060
- n(fraction_of_photoreceptors_that_are_activated): symbol n; initial 0; NCIT:C32954
- x(SCN_activity): symbol X; initial -0.64423; NCIT:C74537
- y(complement_of_x): symbol Y; initial -0.803528

Reactions
1. V_m_Degradation (degradation): V_m(mean_cell_body_potential_MA) => (nothing)
   rate = individual * Rate_Law_for_V_m_degradation(V_m, tau_m)
2. V_v_Degradation (degradation): V_v(mean_cell_body_potential_VLPO) => (nothing)
   rate = individual * Rate_Law_for_V_v_degradation(V_v, tau_v)
3. V_v_Regulation: (nothing) => V_v(mean_cell_body_potential_VLPO)
   modifiers: V_m(mean_cell_body_potential_MA), H(sleep_homeostatic_drive), x(SCN_activity)
   rate = individual * FV_v_reg(B, D_null, H, Q_max, V_m, X, a, b, delta, eta, k, sigma_comma, tau_v, theta, v_vb, v_vd, v_vh, v_vm)
   GO:0009966
4. V_m_Regulation: (nothing) => V_m(mean_cell_body_potential_MA)
   modifiers: V_v(mean_cell_body_potential_VLPO), x(SCN_activity)
   rate = individual * FV_m_reg(A_null, Q_max, V_v, X, a, b, delta, k, sigma_comma, tau_m, theta, v_md, v_mv)
   GO:0009966
5. H_Regulation_by_V_m: (nothing) => H(sleep_homeostatic_drive)
   modifier: V_m(mean_cell_body_potential_MA) (raises the rate)
   rate = individual * FH_reg_V_m(Q_max, V_m, chi, mu, sigma_comma, theta)
   GO:0009966
6. H_Degradation (degradation): H(sleep_homeostatic_drive) => (nothing)
   rate = individual * Rate_Law_for_H_degradation(H, chi)
7. x_Production: (nothing) => x(SCN_activity)
   modifier: x(SCN_activity)
   rate = individual * Fx_prod(B, Theta, X, gamma, kappa, q, rho)
8. y_Production: (nothing) => y(complement_of_x)
   modifier: y(complement_of_x)
   rate = individual * Fy_syn(B, Y, kappa)
9. n_Degradation (degradation): n(fraction_of_photoreceptors_that_are_activated) => (nothing)
   rate = individual * Fn_deg(alpha, beta, n)
10. n_Production (production): (nothing) => n(fraction_of_photoreceptors_that_are_activated)
   rate = individual * Fn_syn(alpha)
11. x_Regulation_by_y: (nothing) => x(SCN_activity)
   modifier: y(complement_of_x) (raises the rate)
   rate = individual * Fx_reg_y(Y, kappa)
   GO:0009966
12. y_Regulation_by_x: (nothing) => y(complement_of_x)
   modifier: x(SCN_activity)
   rate = individual * Fy_reg_x(B, X, day, f, h, kappa, tau_c)
   GO:0009966

Rules and equations
- Qm = ModelValue_1 / (1 + exp((ModelValue_2 - V_m) / ModelValue_3))
- I_tilded = Omega * ModelValue_37 * {I - 24 * 3600 * ceiling(I / (24 * 3600)) if I < 0 xor 24 * 3600 < 0; otherwise I - 24 * 3600 * floor(I / (24 * 3600))}
- alpha = ModelValue_40 * (I_tilded / ModelValue_41)^ModelValue_42 * I_tilded / (I_tilded + I_one)
- B_circumflex = ModelValue_4 * alpha * (1 - n)
- B = (1 - ModelValue_5 * X) * (1 - ModelValue_5 * Y) * B_circumflex

Functions
- Fy_syn(B, Y, kappa) = B * Y / 3 / kappa
- FV_v_reg(B, D_null, H, Q_max, V_m, X, a, b, delta, eta, k, sigma_comma, tau_v, theta, v_vb, v_vd, v_vh, v_vm) = (v_vm * Q_max / (1 + exp((theta - V_m) / sigma_comma)) + v_vd * (a * k * (X + delta) + b) + v_vh * eta * H + v_vb * eta * B + D_null) / tau_v
- Rate_Law_for_H_degradation(H, chi) = 1 / chi * H
- Fx_reg_y(Y, kappa) = Y / kappa
- Rate_Law_for_V_m_degradation(V_m, tau_m) = 1 / tau_m * V_m
- Fn_deg(alpha, beta, n) = 60 * (alpha + beta) * n
- FH_reg_V_m(Q_max, V_m, chi, mu, sigma_comma, theta) = mu * Q_max / (1 + exp((theta - V_m) / sigma_comma)) / chi
- Fn_syn(alpha) = 60 * alpha
- FV_m_reg(A_null, Q_max, V_v, X, a, b, delta, k, sigma_comma, tau_m, theta, v_md, v_mv) = (v_mv * Q_max / (1 + exp((theta - V_v) / sigma_comma)) + v_md * (a * k * (X + delta) + b) + A_null) / tau_m
- Fx_prod(B, Theta, X, gamma, kappa, q, rho) = (gamma * (X / 3 + 4 / 3 * X^3 - 256 / 105 * X^7) + B + rho * (1 / 3 - Theta) * (1 - tanh(q * X))) / kappa
- Fy_reg_x(B, X, day, f, h, kappa, tau_c) = (-X) * ((day / (f * tau_c))^2 + h * B) / kappa
- Rate_Law_for_V_v_degradation(V_v, tau_v) = 1 / tau_v * V_v

Parameters
Theta = 0; Q_max = 100 1/s; theta = 10 mV; sigma_comma = 3 mV; G = 37; r = 0.4; h = 0.55; q = 10; rho = 0.032; kappa = 13751 s; f = 0.99729; tau_c = 24.2 h
gamma = 0.13; delta = -0.7; a = 1; k = 17 1/s; b = 4.8 1/s; v_vd = -0.17 mV*s; v_md = -0.08 mV*s; v_vb = 0 mV*s; eta = 1 1/s; A_null = 1.3 mV; D_null = -4.8 mV; chi = 79200 s
mu = 4.4 s; v_vh = 1 mV*s; v_vm = -2.1 mV*s; v_mv = -1.8 mV*s; tau_v = 10 s; tau_m = 10 s; beta = 0.000111111 1/s; day = 24 h; Omega = 0; I_on = 0 lx; I = 0; alpha_null = 0.00166667 1/s
I_null = 9500 lx; p = 0.5; I_one = 10 lx; ModelValue_4 (Initial for G) = 37; ModelValue_41 (Initial for I_null) = 9500; ModelValue_37 (Initial for I_on) = 0; ModelValue_1 (Initial for Q_max) = 100; ModelValue_40 (Initial for alpha_null) = 0.00166667; ModelValue_42 (Initial for p) = 0.5; ModelValue_5 (Initial for r) = 0.4; ModelValue_3 (Initial for sigma_comma) = 3; ModelValue_2 (Initial for theta) = 10

Initial assignments
- kappa = 12 / pi * 3600
- chi = 22 * 3600
- beta = 0.4 / 3600
- alpha_null = 6 / 3600
- ModelValue_4 = G
- ModelValue_41 = I_null
- ModelValue_37 = I_on
- ModelValue_1 = Q_max
- ModelValue_40 = alpha_null
- ModelValue_42 = p
- ModelValue_5 = r
- ModelValue_3 = sigma_comma
- ModelValue_2 = theta

Events
- asleep: when ModelValue_1 / (1 + exp(ModelValue_2 - V_m / ModelValue_3)) <= 1, set Theta = 1, Omega = 0.03
- awake: when ModelValue_1 / (1 + exp(ModelValue_2 - V_m / ModelValue_3)) > 1, set Theta = 0, Omega = 1
- day: when time < 12 * 3600, set I = 1
- night: when time >= 12 * 3600, set I = 0